The Mildew-resistance Locus O (MLO) Family (TC 1.A.130)

Transporter Classification Database family. Class 1: Channels/Pores; subclass 1.A: α-Type Channels. 23 transport systems.

1.A.130.1.1  Nortia (Nta), the Ca2+ channel protein of 895 aas and ~ 10 TMSs in a 1 + 1 + 2 + 6 [2 + 2 + 2) TMS arrangement (O22752); Feronia (Fer) a receptor-like kinase and constituent of a transmembrane calmodulin-gated calcium (Ca2+) channel protein complexof 542 aas, an MLO-like protein, and Lorleei (Lre, glycosyl PI anchor protein of 165 aas with 2 TMSs, one N-terminal and one C-terminal (B3GS44) (Gao et al. 2022). The channel protein (Nortia) functions in conjunction with these two other proteins, Feronia (Fer), a receptor-like protein kinase, and Lorelei (Lre), a GPI-anchored protein. See the family description, paragraph 1 and Gao et al. 2022 for more details. Two pollen-tube-derived small peptides that belong to the rapid alkalinzation factor (RALF) family seem to be ligands for the FER-LRE co-receptor, which in turn recruits NTA to the plasm membrane. NTA initiates Ca2+ spiking in the synergid cells, for pollen tube reception. Thus, the FER-LRE-NTA complex forms a receptor-channel complex in the female cell to recognize male signals and trigger tertilization.
Example: Nta (Nortia) of Arabidopsis thaliana (O22752) Fer (Feronia) (Q9SCZ4) Lre (Lorelei) (B3GS44)
Substrates: calcium(2+)
Proteins: MLO7 (O22752) - MLO-like protein 7 - Arabidopsis thaliana (Mouse-ear cress) - 10 TMS; FER (Q9SCZ4) - Receptor-like protein kinase FERONIA - Arabidopsis thaliana (Mouse-ear cress) - 3 TMS; LRE (B3GS44) - GPI-anchored protein LORELEI - Arabidopsis thaliana (Mouse-ear cress) - 2 TMS

1.A.130.1.2  Uncharacteerized protein of 489 aas and possibly 8 TMSs in a 3 + 3 + 2 TMS arrangement.
Example: UP of Malus baccata
Protein: TQD73192.1 - hypothetical protein C1H46_041280 - Malus baccata - 7 TMS

1.A.130.1.3  Uncharacterized protein of 471 aas and about 8 TMSs, possibly in a 1 + 3 + 1 + 3 TMS arramgement.
Example: UP of Zingiber officinale
Protein: KAG6474414.1 - hypothetical protein ZIOFF_068349 - Zingiber officinale - 6 TMS

1.A.130.1.4  Uncharacterized protein of 570 aas and possibly 7 TMSs in a 3 + 4 TMS arrangement.
Example: UP of Kingdonia uniflora
Protein: KAF6148110.1 - hypothetical protein GIB67_024001 - Kingdonia uniflora - 4 TMS

1.A.130.1.5  Uncharacterized protein of 1177 aas and possibly 7 TMSs in a 2 + 1 + 2 + 2 TMS arrangement.
Example: UP of Volvox africanus
Protein: GIL49265.1 - hypothetical protein Vafri_5379 - Volvox africanus - 7 TMS

1.A.130.1.6  Uncharacterized protein of 1346 aas and about 8 TMSs in a 4 + 4 TMS arrangement.
Example: UP of Digitaria exilis
Protein: KAF8703223.1 - hypothetical protein HU200_032013 - Digitaria exilis - 8 TMS

1.A.130.1.7  MLO 11 of 762 aas and about 7 TMSs in a 1 + 1 + 2 + 3 TMS arrangement.
Example: MLO11 of Chlorella sorokiniana
Protein: PRW60133.1 - MLO 11 - Chlorella sorokiniana - 6 TMS

1.A.130.1.8  MLO13 of 630 aas and 7 TMSs in a 3 + 2 + 2 TMS arrangement.
Example: MLO13 of Scenedesmus sp. PABB004
Protein: KAF8062090.1 - MLO13 - Scenedesmus sp. PABB004 - 7 TMS

1.A.130.1.9  Uncharacterized protein of 617 aas and 7 or 8 TMSs in a 2 + 1 (+ 1) + 2 + 2 TMS arrangement.
Example: UP of Papaver somniferum (opium poppy)
Protein: RZC70363.1 - hypothetical protein C5167_033632 - Papaver somniferum - 7 TMS

1.A.130.1.10  Uncharacterized protein of 558 aas and possibly 8 TMSs in a 5 + 3 TMS arrangement.
Example: UP of Tanacetum cinerariifolium
Protein: GEX75940.1 - hypothetical protein Tci_347915 - Tanacetum cinerariifolium - 3 TMS

1.A.130.1.11  Protein MLO of 533 aas with 7 TMSs in a 1 + 1 + 1 + 2 + 2 TMS arrangement.
Example: MLO of Hordeum vulgare (Barley
Protein: MLO (P93766) - Protein MLO - Hordeum vulgare (Barley) - 7 TMS - Membrane / Multi-pass membrane protein

1.A.130.1.12  MLO-like protein 5 of 501 aas and 7 TMSs in a 1 + 1 + 1 + 2 + 2 TMS arrangement. It may be involved in modulation of pathogen defense and leaf cell death. Activity seems to be regulated by Ca2+-dependent calmodulin binding and seems not to require heterotrimeric G proteins.
Example: MLO5 of Arabidopsis thaliana
Protein: MLO5 (O22815) - MLO-like protein 5 - Arabidopsis thaliana (Mouse-ear cress) - 7 TMS - Membrane / Multi-pass membrane protein

1.A.130.1.13  MLO12 of 1080 aas with 8 TMSs in a 2 + 1 + 4 + 1 TMS arrangement.
Example: MLO12 of Micractinium conductrix
Protein: PSC74617.1 - MLO 12 - Micractinium conductrix - 7 TMS

1.A.130.1.14  EF hand domain-containing protein of 465 aas and 7 TMSs in a 1 + 2 + 1 + 2 + 1 TMS arrangement.
Example: EF hand protein of Besnoitia besnoiti
Protein: XP_029219898.1 - EF hand domain-containing protein - Besnoitia besnoiti - 7 TMS

1.A.130.1.15  Uncharacterized protein of 568 aas and 7 TMSs in a 2 + 1 + 4 TMS arrangement.
Example: UP of Monoraphidium neglectum
Protein: XP_013893702.1 - hypothetical protein MNEG_13280 - Monoraphidium neglectum - 6 TMS

1.A.130.1.16  Uncharacterized protein of 716 aas with 8 TMSs in a 4 + 2 + 2 TMS arrangement.
Example: UP of Toxoplasma gondii
Protein: V4YW85 - EF hand domain-containing protein - Toxoplasma gondii (strain ATCC 50861 / VEG) - 8 TMS

1.A.130.1.17  Calcium binding protein, putative, of 798 aas and 9 TMSs in a 4 + 3 + 2 TMS arrangement.
Example: CBP of Perkinsus marinus
Protein: XP_002773408.1 - calcium binding protein, putative - Perkinsus marinus ATCC 50983 - 8 TMS

1.A.130.2.1  Uncharacterized protein of 1348 aas and 14 TMSs with a 3 + 2 + 2 + 3 + 2 + 2 TMS arrangement, clearly indicating an internal 7 TMS duplication. This protein and members of subfamily 1.A.130.2 are Stramenopiles of Sar.
Example: UP of Bremia lactucae (lettuce downy mildew)
Protein: TDH65640.1 - hypothetical protein CCR75_008149 - Bremia lactucae - 14 TMS

1.A.130.2.2  EF-hand domain pair of 16 probable TMSs in a 3 + 2 + 1 +1 + 1 + 3 + 2 + 2 + 1 TMS arrangement.
Example: EF hand protein of Phytophthora cactorum
Protein: KAF1784524.1 - EF-hand domain pair - Phytophthora cactorum - 14 TMS

1.A.130.2.3  EF-hand domain pair of 2457 aas and 18 - 20 TMSs in a probable 2 + 2 + 2 + 3 + 2 + 2 + 2 + 3 TMS arrangement.
Example: EF-hand protein of Phytophthora cactorum
Protein: KAF1784514.1 - EF-hand domain pair - Phytophthora cactorum - 16 TMS

1.A.130.2.4  Uncharacterized protein of 639 aas and 7 TMSs in a 1 + 1 + 3 + 2 TMS arrangement.
Example: UP of Aphanomyces invadans
Protein: RHY32790.1 - hypothetical protein DYB32_002246 - Aphanomyces invadans - 7 TMS

1.A.130.2.5  Uncharacterized protein of563 aas and 7 TMSs in a 3 + 2 + 2 TMS arrangement.
Example: UP of Aphanomyces stellatus
Protein: KAF0683670.1 - hypothetical protein As57867_024210 - Aphanomyces stellatus - 7 TMS

1.A.130.2.6  Uncharacterized protein of 1034 aas and 7 or 8 TMSs in a 3 + 1 +1 (+1) + 2 + 2 TMS arrangement.
Example: UP of Tribonema minus
Protein: KAG5188127.1 - hypothetical protein JKP88DRAFT_253720 - Tribonema minus - 7 TMS